Organism: Homo sapiens
Source: PhosphoSitePlus regulatory sites

Modified sites with a known effect (2):
- S759 phosphorylation: REFAKFQsERSRARY | domain Integrin_b_cyt | process: cell motility, altered | PMID 20507994
- S762 phosphorylation: AKFQSERsRARYEMA | domain Integrin_b_cyt | process: cell motility, altered | PMID 20507994

Protein: ITGB5 (integrin subunit beta 5)
Protein type: Cell adhesion; Membrane protein, integral; Motility/polarity/chemotaxis
UniProt: P18084
